EC 2.3.1.B32: [acyl-carrier-protein] S-methylmalonyltransferase (BRENDA)
Reaction: methylmalonyl-CoA + an [acyl-carrier protein] = CoA + a methylmalonyl-[acyl-carrier protein]
Class: Transferases > Acyltransferases > Transferring groups other than aminoacyl groups

Protein in Saccharopolyspora erythraea: eryA (Q03132) (Q03132, i.e. modules 3 and 4, of 6-deoxyerythronolide B synthase, EC 2.3.1.94) [Dunn 2014]
Substrates and products in Saccharopolyspora erythraea: ethylmalonyl-CoA + an [acyl-carrier protein] -> CoA + a methylmalonyl-[acyl-carrier protein] [Dunn 2014]; malonyl-CoA + an [acyl-carrier protein] -> CoA + a methylmalonyl-[acyl-carrier protein] [Dunn 2014]; methylmalonyl-CoA + an [acyl-carrier protein] -> CoA + a methylmalonyl-[acyl-carrier protein] [Dunn 2014]; the cis-acyltransferase domain from DEBS module 3 transfers a methylmalonyl extender unit from the corresponding carboxyacyl-CoA precursor onto the phosphopantetheine arm of the acyl carrier protein within the same module. The presence of the acyl carrier protein has little effect on the specificity of the cis-acyltransferase domain of 6-deoxyerythronolide B synthase for carboxyacyl-CoA substrates, but has a marked influence on the corresponding specificity parameters for the trans-acyltransferases from the disorazole and kirromycin synthases. Comparative analysis of the substrate specificity [Dunn 2014]
KM in Saccharopolyspora erythraea: 0.002 mM for methylmalonyl-CoA (pH 7.6, temperature not specified in the publication) [Dunn 2014]
kcat in Saccharopolyspora erythraea: 0.033 s-1 for methylmalonyl-CoA (pH 7.6, temperature not specified in the publication) [Dunn 2014]
kcat/KM in Saccharopolyspora erythraea: 0.8 mM-1 s-1 for ethylmalonyl-CoA (below 0.8 per sec and mM, pH 7.6, temperature not specified in the publication) [Dunn 2014]; 0.8 mM-1 s-1 for malonyl-CoA (pH 7.6, temperature not specified in the publication) [Dunn 2014]; 16.7 mM-1 s-1 for methylmalonyl-CoA (pH 7.6, temperature not specified in the publication) [Dunn 2014]

References:
[Dunn 2014] Dunn, B.J.; Watts, K.R.; Robbins, T.; Cane, D.E.; Khosla, C. Comparative analysis of the substrate specificity of trans- versus cis-acyltransferases of assembly line polyketide synthases (2014), Biochemistry, 53, 3796-3806.